E3 ubiquitin ligase: DYRK2 (dual specificity tyrosine phosphorylation regulated kinase 2)
Species: Homo sapiens
Database: UbiBrowser, known E3 ligase substrates
Description: E3 family: Other

Substrates (1):
- TERT (telomerase reverse transcriptase): Dyrk2-associated EDD-DDB1-VprBP E3 ligase inhibits telomerase by TERT degradation.; PMID 23362280
